2,4,6-trichlorophenyl-4'-aminophenyl ether
Homo sapiens, Comparative Toxicogenomics Database, MeSH C067259

2,4,6-trichlorophenyl-4'-aminophenyl ether results in increased activity of protein:
- ESR1, ESR2 (PMID 15064155)
- NR1I3 (PMID 28927721)

2,4,6-trichlorophenyl-4'-aminophenyl ether binds to protein:
- AR, ESR1 (PMID 12676605)

Interactions in context:
- 2,4,6-trichlorophenyl-4'-aminophenyl ether inhibits the reaction [Dihydrotestosterone binds to and results in increased activity of AR protein] (PMID 12676605)
- Dihydrotestosterone inhibits the reaction [2,4,6-trichlorophenyl-4'-aminophenyl ether results in increased activity of AR protein] (PMID 15064155)
- 2,4,6-trichlorophenyl-4'-aminophenyl ether binds to and results in increased activity of ESR1 protein (PMID 12676605)
